Caption: The abundance of features assigned to Glycolysis, Pentose Phosphate pathway, Amino acid metabolism, the TCA cycle and the Urea cycle, in RE (red) and AM (blue). The bars represent the mean values with the S.D. and black asterisks indicate statistically significant differences (p < 0.05) between RE and AM. Metabolites that were not detected in these pathways are shown as crossed circles.
Paper: Metabolomics reveals novel insight on dormancy of aquatic invertebrate encysted embryos. Evelien Rozema, et al. Sci Rep. 2019;9:8878. PMC6586685, F5
Pathway figure: The abundance of features assigned to Glycolysis, Pentose Phosphate pathway, Amino acid metabolism, the TCA cycle and the Urea cycle, in RE (red) and AM (blue)
